TAS2R5: pathway-derived functional interactions
Reactome functional interaction network. Organism: Homo sapiens.

TAS2R5 is functionally linked, without direction, to [same complex, shared input] GNAI1, GNAI2, GNAI3, GNAT3, GNB1, GNG2.
TAS2R5 is functionally linked, without direction, to [same complex] GNB3, GNG13.
TAS2R5 is inhibited by (-) [inhibition] GPSM1, GPSM3.